Estrogens
Gallus gallus, Comparative Toxicogenomics Database, MeSH D004967

Estrogens results in decreased expression of mRNA:
- ABCC1 (PMID 11080590)
